Regulator: HOXA13 (homeobox A13)
Species: Homo sapiens
Database: CollecTRI2
Regulator class: DNA-binding transcription factor
Content: signed links from curated resources and from text mining of abstracts (ExTRI2); counts in brackets are statements of an increase or a decrease

Activated targets (45):
- ABCC4 (ATP binding cassette subfamily C member 4 (PEL blood group)): ExTRI2 (3 up, 0 down); PMID 34094932
- ACLY (ATP citrate lyase): ExTRI2 (2 up, 0 down); PMID 34075028
- ALDH1A2 (aldehyde dehydrogenase 1 family member A2): ExTRI2 (2 up, 0 down); PMID 23553814
- BMP2 (bone morphogenetic protein 2): ExTRI2 (2 up, 0 down); PMID 15342482
- BMP4 (bone morphogenetic protein 4): ExTRI2, GEREDB (2 up, 0 down); PMID 12771139
- BMP7 (bone morphogenetic protein 7): ExTRI2, GEREDB (9 up, 2 down); PMID 15342482, 12783783, 35868069, 26695677, 28782268, 17264867
- CCND1 (cyclin D1): ExTRI2 (2 up, 0 down); PMID 30881033, 32444962, 21626505
- CDH17 (cadherin 17): ExTRI2 (2 up, 0 down); PMID 28387908
- CDH2 (cadherin 2): ExTRI2; PMID 30881033
- CERS1 (ceramide synthase 1): ExTRI2; PMID 8898214
- CMPK1 (cytidine/uridine monophosphate kinase 1): ExTRI2; PMID 26695677
- CXCL8 (C-X-C motif chemokine ligand 8): ExTRI2; PMID 26982635
- DBX2 (developing brain homeobox 2): ExTRI2; PMID 33497014
- ENPP2 (ectonucleotide pyrophosphatase/phosphodiesterase 2): ExTRI2 (2 up, 0 down); PMID 16321965, 15733672
- EPHA6 (EPH receptor A6): ExTRI2 (2 up, 0 down); PMID 17304517
- EPHA7 (EPH receptor A7): ExTRI2, SIGNOR (10 up, 0 down); PMID 16314414, 21829694, 17304517, 28947713, 11684655
- FAM3A (FAM3 metabolism regulating signaling molecule A): ExTRI2; PMID 31165722
- FGF8 (fibroblast growth factor 8): ExTRI2, GEREDB (2 up, 1 down); PMID 12783783, 10470645, 17264867
- FHL1 (four and a half LIM domains 1): ExTRI2; PMID 15733672
- FN1 (fibronectin 1): ExTRI2; PMID 35197128
- FOXF1 (forkhead box F1): ExTRI2, NTNU Curated (2 up, 0 down); PMID 18483557
- FSTL1 (follistatin like 1): ExTRI2; PMID 15733672
- GJA1 (gap junction protein alpha 1): ExTRI2; PMID 26982635
- HOTTIP (HOXA distal transcript antisense RNA): ExTRI2; PMID 27144338
- IGF1R (insulin like growth factor 1 receptor): ExTRI2 (2 up, 0 down); PMID 34075028
- IGFBP3 (insulin like growth factor binding protein 3): ExTRI2 (2 up, 0 down); PMID 27144338
- IGFBP4 (insulin like growth factor binding protein 4): ExTRI2; PMID 15733672
- IL1B (interleukin 1 beta): ExTRI2; PMID 26982635
- IL6 (interleukin 6): ExTRI2; PMID 26982635
- ITGA1 (integrin subunit alpha 1): ExTRI2; PMID 24018042
- KRT9 (keratin 9): ExTRI2; PMID 18245445
- MMP2 (matrix metallopeptidase 2): ExTRI2; PMID 37563232
- MSI2 (musashi RNA binding protein 2): ExTRI2; PMID 24971156
- POSTN (periostin): ExTRI2; PMID 26485220
- PTGIS (prostaglandin I2 synthase): ExTRI2; PMID 26485220
- PTGS2 (prostaglandin-endoperoxide synthase 2): ExTRI2; PMID 26982635
- PTK2 (protein tyrosine kinase 2): ExTRI2 (2 up, 0 down); PMID 35197128
- SIX2 (SIX homeobox 2): ExTRI2 (2 up, 0 down); PMID 23499659
- SLC3A2 (solute carrier family 3 member 2): ExTRI2 (2 up, 0 down); PMID 33785413
- SMAD2 (SMAD family member 2): ExTRI2; PMID 28165563, 16087734
- SNAI1 (snail family transcriptional repressor 1): ExTRI2; PMID 37563232
- TEK (TEK receptor tyrosine kinase): ExTRI2, NTNU Curated (2 up, 0 down); PMID 18483557
- TMEM45A (transmembrane protein 45A): ExTRI2; PMID 15733672
- VIM (vimentin): ExTRI2 (2 up, 0 down); PMID 30881033, 26695677
- WNT5A (Wnt family member 5A): ExTRI2; PMID 18245445

Repressed targets (17):
- BMP1 (bone morphogenetic protein 1): ExTRI2; PMID 17200107
- CASP3 (caspase 3): ExTRI2; PMID 29757528
- CDH1 (cadherin 1): ExTRI2; PMID 30881033
- CTNNB1 (catenin beta 1): ExTRI2 (2 up, 2 down); PMID 38129477, 28387908, 33746773, 26356815
- DHRS2 (dehydrogenase/reductase 2): ExTRI2; PMID 29436749
- EPHA3 (EPH receptor A3): ExTRI2, GEREDB; PMID 19168674, 17304517
- EPHA4 (EPH receptor A4): ExTRI2, GEREDB (1 up, 2 down); PMID 19168674, 11684655
- GLI3 (GLI family zinc finger 3): ExTRI2; PMID 31896583
- HOXA11 (homeobox A11): ExTRI2, GEREDB (0 up, 3 down); PMID 15876191, 10470645, 27706137
- MDM2 (MDM2 proto-oncogene): ExTRI2; PMID 29436749
- MYOD1 (myogenic differentiation 1): ExTRI2 (0 up, 4 down); PMID 14706073
- PARP1 (poly(ADP-ribose) polymerase 1): ExTRI2; PMID 29757528
- SALL1 (spalt like transcription factor 1): ExTRI2, GEREDB (0 up, 2 down); PMID 19168674
- SALL3 (spalt like transcription factor 3): ExTRI2, GEREDB (0 up, 2 down); PMID 19168674
- SMAD3 (SMAD family member 3): ExTRI2 (1 up, 1 down); PMID 28165563, 26356815
- SOSTDC1 (sclerostin domain containing 1): ExTRI2, GEREDB (0 up, 3 down); PMID 17200107, 22525429
- TP53 (tumor protein p53): ExTRI2 (1 up, 1 down); PMID 31697875, 32444962, 33896818

Targets with no sign in the literature, given a positive sign by the database's default rules (25):
- ANXA2 (annexin A2): ExTRI2; PMID 24626613
- AR (androgen receptor): ExTRI2; PMID 12783783
- CDKN2A (cyclin dependent kinase inhibitor 2A): HTRI; PMID 19340300
- CHI3L1 (chitinase 3 like 1): ExTRI2; PMID 32120024
- CLIC5 (CLIC family member 5): ExTRI2; PMID 32120024
- CYP26B1 (cytochrome P450 family 26 subfamily B member 1): ExTRI2; PMID 32120024
- DUSP6 (dual specificity phosphatase 6): ExTRI2; PMID 30075554
- EVX1 (even-skipped homeobox 1): ExTRI2; PMID 15509224
- FGF2 (fibroblast growth factor 2): ExTRI2; PMID 21626505
- GDF5 (growth differentiation factor 5): ExTRI2; PMID 20034107
- HIBADH (3-hydroxyisobutyrate dehydrogenase): ExTRI2; PMID 15509224
- HOXA9 (homeobox A9): ExTRI2; PMID 12112533
- HOXD13 (homeobox D13): ExTRI2; PMID 10470645, 31896583, 35274676
- LMNB2 (lamin B2): ExTRI2; PMID 19919294
- MDM4 (MDM4 regulator of p53): ExTRI2; PMID 29436749
- MYC (MYC proto-oncogene, bHLH transcription factor): ExTRI2; PMID 21626505
- NCOA3 (nuclear receptor coactivator 3): ExTRI2; PMID 30075554
- ODC1 (ornithine decarboxylase 1): ExTRI2; PMID 21626505
- PELI2 (pellino E3 ubiquitin protein ligase family member 2): ExTRI2; PMID 30075554
- SMAD1 (SMAD family member 1): ExTRI2; PMID 16087734
- SOD2 (superoxide dismutase 2): ExTRI2; PMID 24626613
- STX7 (syntaxin 7): ExTRI2; PMID 30075554
- TCF4 (transcription factor 4): ExTRI2; PMID 30075554
- UCP2 (uncoupling protein 2): ExTRI2; PMID 32120024
- VEGFA (vascular endothelial growth factor A): ExTRI2; PMID 21626505
